Exploration of the Danggui Buxue Decoction Mechanism Regulating the Balance of ESR and AR in the TP53-AKT Signaling Pathway in the Prevention and Treatment of POF
Exploration of the Danggui Buxue Decoction Mechanism Regulating the Balance of ESR and AR in the TP53-AKT Signaling Pathway in the Prevention and Treatment of POF. Huaiquan Liu, et al. Evid Based Complement Alternat Med. 2021;2021:4862164. PMC8739177, F3

Active compounds-POF-targets network diagram. The light green circles represent targets, green V shapes represent Radix Astragali, orange V shapes represent Radix Angelicae sinensis, and the blue hexagon represents POF.

Automatic matches of the figure's words to Homo sapiens gene names (unchecked): NCOA2, MMP9, MMP2, PDGFRB, KIT, RET, KDR, SHBG, IL6, TNF, IL2, TP53, IGFBP3, HSD17B2, ESR2, ABCC1, TYMS, ACACA, ADRA2C, CYP3A4, AHR, CYP2C19, AR, CYP1B1, CYP1A2, CYP19A1, CYP17A1, BAX
